MNXR122982: RXN-9761.c

Reaction: dimethylsulfoniopropanoyl-CoA + 2 H2O = 2 H(+) + dimethyl sulfide + CoA + 3-hydroxypropanoate
Mass and charge balanced.
Compounds:
- dimethylsulfoniopropanoyl-CoA (MNXM11404; metacycM:CPD-10473), C26H41N7O17P3S2, charge -3, SMILES C[S+](C)CCC(=O)SCCNC(=O)CCNC(=O)[C@H](O)C(C)(C)COP(=O)([O-])OP(=O)([O-])OC[C@H]1O[C@@H](N2C=NC3=C2N=CN=C3N)[C@H](O)[C@@H]1OP(=O)([O-])[O-]
- H2O (WATER; mnx:WATER), H2O, charge 0, SMILES [H]O[H]
- H(+) (MNXM1; mnx:PROTON), H, charge 1, SMILES [H+]
- dimethyl sulfide (MNXM444; chebi:17437), C2H6S, charge 0, SMILES CSC
- CoA (MNXM727276; chebi:57287), C21H32N7O16P3S, charge -4, SMILES CC(C)(COP(=O)([O-])OP(=O)([O-])OC[C@H]1O[C@@H](N2C=NC3=C2N=CN=C3N)[C@H](O)[C@@H]1OP(=O)([O-])[O-])[C@@H](O)C(=O)NCCC(=O)NCCS
- 3-hydroxypropanoate (MNXM872; chebi:16510), C3H5O3, charge -1, SMILES O=C([O-])CCO

The same reaction in each source database:
- ModelSEED rxn25823 (RXN-9761.c): 2 H2O + DMSP-CoA = CoA + 2 H+ + Methyl sulfide + Hydracrylic acid
